a 1-acyl-2-(5Z,8Z,11Z,14Z-eicosatetraenoyl)-sn-glycero-3-phospho-(1D-myo-inositol) (cpd40568) in ModelSEED biochemistry

formula C30H47O13PR, charge -1; SMILES *C(=O)OC[C@H](COP(=O)([O-])O[C@@H]1[C@H](O)[C@H](O)[C@@H](O)[C@H](O)[C@H]1O)OC(=O)CCC/C=C\C/C=C\C/C=C\C/C=C\CCCCC

Synonyms: 1-acyl-2-(5Z,8Z,11Z,14Z)-eicosatetraenoyl-sn-glycero-3-phospho-1D-myo-inositol(1-); 1-acyl-2-(5Z,8Z,11Z,14Z)-eicosatetraenoyl-sn-glycero-3-phospho-D-myo-inositol(1-); 1-acyl-2-(5Z,8Z,11Z,14Z)-eicosatetraenoyl-sn-phosphatidylinositol(1-); 1-acyl-2-(5Z,8Z,11Z,14Z)-icosatetraenoyl-sn-glycero-3-phospho-1D-myo-inositol(1-); 1-acyl-2-(5Z,8Z,11Z,14Z)-icosatetraenoyl-sn-glycero-3-phospho-D-myo-inositol(1-); 1-acyl-2-(5Z,8Z,11Z,14Z)-icosatetraenoyl-sn-phosphatidylinositol(1-); a 1-acyl-2-arachidonoyl-phosphatidylinositol

MetaCyc 1-Acyl-2-Arachindonoyl-PIs; ChEBI 75243

Formed in:
- Arachidonyl-CoA + 1-Acylglycerophosphoinositol <=> CoA + a 1-acyl-2-(5Z,8Z,11Z,14Z-eicosatetraenoyl)-sn-glycero-3-phospho-(1D-myo-inositol) (rxn50591)
- L-Inositol + a CDP-1-acyl-2-arachidonoyl-glycerol <=> CMP + H+ + a 1-acyl-2-(5Z,8Z,11Z,14Z-eicosatetraenoyl)-sn-glycero-3-phospho-(1D-myo-inositol) (rxn59859)
Consumed in:
- O2 + a 1-acyl-2-(5Z,8Z,11Z,14Z-eicosatetraenoyl)-sn-glycero-3-phospho-(1D-myo-inositol) <=> a 1-acyl-2-(15-hydroperoxy-5Z,8Z,11Z,13E-eicosatetraenoyl)-sn-glycero-3-phospho-(1D-myo-inositol) (rxn55429)
- ATP + a 1-acyl-2-(5Z,8Z,11Z,14Z-eicosatetraenoyl)-sn-glycero-3-phospho-(1D-myo-inositol) <=> ADP + H+ + a 1-acyl-2-arachidonoyl-phosphatidylinositol 4-phosphate (rxn60629)